Nlrp12 in regulating early TCR signaling pathways, T cell activation and proliferation
The Dual Immunoregulatory function of Nlrp12 in T Cell-Mediated Immune Response: Lessons from Experimental Autoimmune Encephalomyelitis. Marjan Gharagozloo, et al. Cells. 2018 Sep;7(9):119. PMC6162721, F10

Possible mechanism of action of Nlrp12 in regulating early TCR signaling pathways, T cell activation and proliferation. Activation signals from TCR activates multiple downstream signaling pathways in T cells, presented as (1) NFAT, (2) NF-κB, (3) MAPK and (4) mTOR pathways. These pathways lead to nuclear translocation of NFAT, NF-κB and AP1 transcription factors and IL-2 transcription. IL-2 binds to its receptor on the cell surface and initiates mTOR pathway. TCR activating signals induce the expression of Nlrp12 that consequently inhibits NF-κB and MAPK signaling pathways, which suppress IL-2 production. Upstream of NF-κB pathway, Nlrp12 inhibits Akt phosphorylation that controls NF-κB signaling on one side and mTOR activity and cell cycle progression on the other side. Taken together, Nlrp12 has a broad range of regulatory activity that controls hyper-proliferation and activation of T cells. The pathways shown in dashed lines are not affected by Nlrp12 including NFAT signaling and mTOR/S6 phosphorylation.
